D-lysine + 2-oxoglutarate = 6-amino-2-oxohexanoate + D-glutamate
Rhea reaction RHEA:30875

Left side:
- D-lysine [D-lysinium(1+)]: CHEBI:32557; formula C6H15N2O2, charge 1; SMILES [NH3+]CCCC[C@@H]([NH3+])C(=O)[O-]
- 2-oxoglutarate [2-oxoglutarate(2−)]: CHEBI:16810; formula C5H4O5, charge -2; SMILES O=C([O-])CCC(=O)C(=O)[O-]
Right side:
- 6-amino-2-oxohexanoate [6-amino-2-oxohexanoic acid zwitterion]: CHEBI:58183; formula C6H11NO3, charge 0; SMILES [NH3+]CCCCC(=O)C(=O)[O-]
- D-glutamate [D-glutamate(1−)]: CHEBI:29986; formula C5H8NO4, charge -1; SMILES [NH3+][C@H](CCC(=O)[O-])C(=O)[O-]
Reaction SMILES (left to right): [NH3+]CCCC[C@@H]([NH3+])C(=O)[O-].O=C([O-])CCC(=O)C(=O)[O-]>>[NH3+]CCCCC(=O)C(=O)[O-].[NH3+][C@H](CCC(=O)[O-])C(=O)[O-]
Status: approved, chemically balanced.

Literature: PMID:9792912
